Reaction: palmitoyl-CoA:retinol O-acyltransferase
KEGG reaction R08381

Equation
Palmitoyl-CoA + 11-cis-Retinol <=> CoA + 11-cis-Retinyl palmitate

Compounds
  CoA (C00010, C21H36N7O16P3S)
  Palmitoyl-CoA (C00154, C37H66N7O17P3S)
  11-cis-Retinol (C00899, C20H30O)
  11-cis-Retinyl palmitate (C03455, C36H60O2)

Substrate-product pairs
  CoA / Palmitoyl-CoA (RC00004)
  11-cis-Retinol / 11-cis-Retinyl palmitate (RC00041)

Pathways
  Retinol metabolism (map00830)
  Metabolic pathways (map01100)

Enzymes
  retinol O-fatty-acyltransferase (EC 2.3.1.76)

Orthologs
  diacylglycerol O-acyltransferase 1 (DGAT1, K11155): human DGAT1; Arabidopsis TAG1

Cross-references
  RHEA: 55327
